Modeling the interactions between osteoblast and osteoclast activities in bone remodeling (CellML model)

Publication: PMID 15234198

This CellML model represents an extension of the core model such that osteoprotegerin (OPG) is being added at a constant rate from day 20 to day 80. The model runs in both OpenCell and COR to recreate the published results. There is a unit inconsistency in the equation for pi_L.
ABSTRACT: We propose a mathematical model explaining the interactions between osteoblasts and osteoclasts, two cell types specialized in the maintenance of the bone integrity. Bone is a dynamic, living tissue whose structure and shape continuously evolves during life. It has the ability to change architecture by removal of old bone and replacement with newly formed bone in a localized process called remodeling. The model described here is based on the idea that the relative proportions of immature and mature osteoblasts control the degree of osteoclastic activity. In addition, osteoclasts control osteoblasts differentially depending on their stage of differentiation. Despite the tremendous complexity of the bone regulatory system and its fragmentary understanding, we obtain surprisingly good correlations between the model simulations and the experimental observations extracted from the literature. The model results corroborate all behaviors of the bone remodeling system that we have simulated, including the tight coupling between osteoblasts and osteoclasts, the catabolic effect induced by continuous administration of PTH, the catabolic action of RANKL, as well as its reversal by soluble antagonist OPG. The model is also able to simulate metabolic bone diseases such as estrogen deficiency, vitamin D deficiency, senescence and glucocorticoid excess. Conversely, possible routes for therapeutic interventions are tested and evaluated. Our model confirms that anti-resorptive therapies are unable to partially restore bone loss, whereas bone formation therapies yield better results. The model enables us to determine and evaluate potential therapies based on their efficacy. In particular, the model predicts that combinations of anti-resorptive and anabolic therapies provide significant benefits compared with monotherapy, especially for certain type of skeletal disease. Finally, the model clearly indicates that increasing the size of the pool of preosteoblasts is an essential ingredient for the therapeutic manipulation of bone formation. This model was conceived as the first step in a bone turnover modeling platform. These initial modeling results are extremely encouraging and lead us to proceed with additional explorations into bone turnover and skeletal remodeling.
The original paper reference is cited below:
Modeling the interactions between osteoblast and osteoclast activities in bone remodeling, Vincent Lemaire, Frank L. Tobin, Larry D. Greller, Carolyn R. Cho, and Larry J. Suva, 2004,Journal of Theoretical Biology, 229, 293-309. PubMed ID: 15234198

Component R
  values: R = 0 picomolar
  d(R)/dtime = DR * pi_C - DB / pi_C * R
Component B
  values: B = 0 picomolar
  d(B)/dtime = DB / pi_C * R - kB * B
Component C
  values: C = 0 picomolar
  d(C)/dtime = DC * pi_L - DA * pi_C * C
Component pi_L
  values: k1 = 0.01 second order rate constant, k2 = 10 first order rate constant, k3 = 0.00058 second order rate constant, k4 = 0.017 first order rate constant, K = 10 picomolar, ko = 0.35 first order rate constant, IL = 0 flux, rL = 1000 flux, KOP = 200000 picomole day picomole cells, KLP = 3e+06 picomole picomole cells
  pi_L = k3 / k4 * KLP * pi_P * B / (1 + k3 * K / k4 + k1 / (k2 * ko) * (KOP / pi_P * R + Io)) * (1 + IL / rL)
  Io = {200000 if time > 20 and time <= 80; otherwise 0}
Component model_parameters
  values: DA = 0.7 first order rate constant, DC = 0.0021 flux, DR = 0.0007 flux, kB = 0.189 first order rate constant, f0 = 0.05, dB = 0.7 first order rate constant, IP = 0 flux, kP = 86 first order rate constant, C_s = 0.005 picomolar, SP = 250 flux, k5 = 0.02 second order rate constant, k6 = 3 first order rate constant
  DB = f0 * dB
  pi_C = (C + f0 * C_s) / (C + C_s)
  pi_P = (P + P_0) / (P + P_s)
  P = IP / kP
  P_0 = SP / kP
  P_s = k6 / k5